Transport systems of one family in the Transporter Classification Database (Ribosomally synthesized protein/peptide toxins/agonists that target channels and carriers).

Protein: P0C2U8 - M-lycotoxin-Ls2a - Lycosa singoriensis (Wolf spider) (Aranea singoriensis)

Protein: CAG6443321.1

This is Family 8.B.48 (TC 8.B.48).